Efferocytosis in atherosclerosis (AS)
Distinct types of regulated cell death in atherosclerosis. Danyi Cao, et al. J Pharm Anal. 2026 Apr;16(4). PMC13099948, F3

Roles of efferocytosis in atherosclerosis (AS). Apoptotic and necrotic cells release 'find-me' signals that facilitate the recruitment of circulating monocytes and macrophages to the vascular wall. Subsequently, the infiltrated macrophages then engulf apoptotic cells by binding efferocytosis receptors (e.g., MerTK) to phosphatidylserine (PtdSer) on the cells, either directly or through bridging molecules (e.g., growth arrest-specific 6 (GAS6), or the interaction between LDL receptor-related protein 1 (LRP1) and calreticulin. However, the capacity of macrophages to engulf these cells is significantly impaired. In an inflammatory microenvironment, the upregulation of proteases leads to the cleavage of MerTK. Furthermore, oxidized low-density lipoprotein (ox-LDL) competes with calreticulin for binding to LRP1. Cluster of differentiation 147 (CD147) is known to promote the secretion of pro-inflammatory cytokines and facilitate late apoptosis through the TNF receptor-associated factor 6 (TRAF6) -inhibitor of κB kinase (IKK)-interferon regulatory factor 5 (IRF5) signaling pathway, while simultaneously inhibiting efferocytosis by repressing the phosphorylation of signal transducer and activator of transcription 6 (STAT6), which in turn suppresses GAS6. Concurrently, necrotic cells exhibit an increased expression of 'don't-eat-me' signals, such as cluster of differentiation 47 (CD47), which serve to evade efferocytosis by macrophages. LPS: lipopolysaccharide; IFN-γ: interferon-γ

Possible Homo sapiens genes, matched automatically to the figure's text: TRAF6, STAT6, IRF5, GAS6, MERTK, LRP1, CD47
